Cyproterone
organism not stated, Comparative Toxicogenomics Database, MeSH D003534

Interactions in context:
- AR protein mutant form results in decreased susceptibility to Cyproterone (PMID 28757136)
